Methylselenocysteine Se-oxide
KEGG compound C18905
Also called: Methylselenocysteine selenooxide

[Properties]
- Formula: C4H9NO3Se
- Exact mass: 198.9748
- Mol weight: 198.09

[Pathways]
- Selenocompound metabolism (map00450)

[Cross-references]
- PubChem: 124489577
- ChEBI: 82050
